# Flindersiamine
KEGG compound C10678

## Properties
Formula: C14H11NO5
Exact mass: 273.0637
Mol weight: 273.24

## Classification
Phytochemical compounds > Alkaloids > Alkaloids derived from tryptophan and anthranilic acid > Quinoline alkaloids

## Cross-references
CAS: 522-06-5
PubChem: 12861
ChEBI: 5093
KNApSAcK: C00002161
J-GLOBAL: J122.156F
